Category: Unclassified
Organism: Homo sapiens
Source: Surfaceome, mainclass

Members (540):
ACE2, ACHE, AJAP1, ALCAM, ALK, AMN, ANKH, ANTXR1, ANTXR2, ANTXRL, APCDD1, APLP1, APLP2, APP, AREG, ARMH4, ASIC1, ASIC5, ASTN1, ASTN2, ATG9A, ATP6V0A2, ATRAID, ATRN, ATRNL1, BAMBI, BSG, BST2, BTC, BTLA, C11orf24, C11orf87, C14orf132, C19orf18, C1orf159, CADM4, CALY, CASD1, CATSPERD, CATSPERE, CATSPERG, CCR2, CCR5, CD163, CD163L1, CD164, CD164L2, CD19, CD2, CD244
CD274, CD28, CD320, CD34, CD3G, CD4, CD40LG, CD44, CD46, CD47, CD48, CD5, CD52, CD58, CD6, CD7, CD70, CD74, CD79A, CD79B, CD80, CD83, CD84, CD8A, CD8B, CD8B2, CD93, CD96, CDCP1, CDHR3, CFC1, CHODL, CLCA2, CLCA4, CLDND1, CLEC14A, CLN3, CLRN1, CLRN2, CLTRN, CNNM2, CNNM3, CNNM4, CNTN1, CNTN2, CNTN3, CNTN4, CNTN5, CNTN6, CR1
CR2, CRIM1, CRIPTO, CRLF2, CSF1, CSPG4, CSPG5, CTLA4, CTNS, CUZD1, CX3CL1, DAG1, DAGLA, DAGLB, DCBLD1, DCBLD2, DCSTAMP, DISP1, DISP2, DISP3, DNER, DPP10, DPP6, DUOXA1, DYNAP, EDA, EFNA1, EFNA2, EFNA3, EFNA4, EFNA5, ELAPOR1, ELAPOR2, EMB, EMCN, ENG, ENTREP3, EPCAM, EPGN, EQTN, EREG, ERMP1, ESAM, ESYT3, EVA1C, EVC2, EVI2A, EVI2B, F3, FAIM2
FAM171A1, FAM171A2, FAM171B, FAM174A, FAM174B, FAM187B, FASLG, FCAR, FCRL4, FCRL5, FGFRL1, FLT3LG, FLVCR1, FLVCR2, FNDC4, FNDC5, FNDC9, FOLR1, FOLR2, FRAS1, FREM2, FRRS1, GCGR, GDPD2, GDPD5, GFRA3, GFRAL, GGT1, GGT3P, GGT7, GINM1, GLIPR1, GLMP, GP2, GP6, GPC4, GPC6, GPM6A, GPM6B, GPNMB, GPR108, GPR137, GPR137B, GPR137C, GPR149, GPR155, GPR160, GPR180, GPR32P1, GRAMD1B
GSG1, GSG1L, GSG1L2, GYPA, GYPC, HAVCR1, HAVCR2, HBEGF, HEG1, HEPACAM, HEPACAM2, HEPH, HEPHL1, HFE, HIDE1, HJV, HLA-DQB2, HM13, ICAM1, ICAM2, ICAM4, ICAM5, ICOS, IGF2R, IGFLR1, IL27RA, ILDR1, IMPG2, IRAG1, ITFG1, IZUMO1, IZUMO1R, IZUMO3, JAM3, KCT2, KIAA0319, KIAA1549L, KITLG, KREMEN1, KREMEN2, LAG3, LAIR1, LAMP5, LDLRAD3, LDLRAD4, LMAN2, LMAN2L, LMBR1, LMBR1L, LMBRD1
LMBRD2, LRRN4CL, LSAMP, LSMEM1, LY6D, LY6E, LY6G6C, LY6G6D, LY6G6F, LY6K, LY9, LYNX1, LYPD1, LYPD3, LYPD5, LYPD6B, LYPD8, LYSMD3, LYVE1, M6PR, MAMDC4, MANSC4, MCAM, MDGA1, MDGA2, MEGF8, MEGF9, MFAP3, MFAP3L, MFRP, MFSD11, MFSD12, MFSD2A, MFSD2B, MFSD4A, MFSD4B, MFSD5, MFSD6, MFSD6L, MOG, MOSMO, MPEG1, MPIG6B, MR1, MUC1, MUC12, MUC13, MUC15, MUC16, MUC17
MUC21, MUC3A, MUC3B, MUC4, MUCL3, MXRA8, MYADML2, NALCN, NCMAP, NCR3LG1, NCSTN, NEGR1, NEMP1, NETO1, NETO2, NFAM1, NPC1, NPC1L1, NPHS1, NPTN, NRG1, NRG2, NRG4, NTM, NUP210, NUP210L, OPALIN, OPCML, OR5AK3P, OSTM1, OTOP1, OTOP2, PANX1, PANX2, PARM1, PCDHAC2, PCDHGA11, PCDHGA4, PCDHGC4, PCDHGC5, PCNX1, PCNX2, PCSK5, PDCD1, PDCD1LG2, PECAM1, PGAP1, PGAP6, PI16, PIEZO1
PIEZO2, PIGO, PIGT, PIK3IP1, PILRA, PILRB, PKHD1, PKHD1L1, PLB1, PLD5, PLP1, PLVAP, PLXDC1, PLXDC2, PMEL, PMEPA1, PODXL, PODXL2, POPDC1, PRIMA1, PRND, PRNP, PROCR, PROM1, PROM2, PRRT3, PRSS8, PSCA, PSEN1, PSEN2, PTCHD1, PTCHD3, PTCHD4, PTGFRN, PTTG1IP, RELL1, RHBDF2, RNF128, RNF13, RNF130, RNF149, RNF150, RNF167, RNF43, RPRM, RPRML, SCAP, SCARA5, SCART1, SCNN1A
SCNN1B, SCNN1D, SCNN1G, SECTM1, SELPLG, SEZ6, SEZ6L2, SHISA4, SHISA8, SHISA9, SHISAL1, SIDT1, SIDT2, SIGLEC1, SIGLECL1, SIT1, SLAMF1, SLAMF6, SLAMF7, SLAMF8, SLAMF9, SLC15A5, SLC47A1, SLC49A3, SLC49A4, SLC51A, SLC51B, SLC66A1, SLURP2, SPACA1, SPINT2, SPN, SPPL2A, SPPL2B, SPPL2C, SSPN, SSR1, STIM1, STIMATE, SUCO, SUSD1, SUSD2, SUSD3, SUSD4, SUSD5, SUSD6, TACSTD2, TARM1, TCIRG1, TCTN3
TECTA, TGFA, TGFBR3, TGOLN2, THBD, THSD1, THSD7A, THSD7B, TIMD4, TM7SF3, TMC7, TMCO3, TMEFF1, TMEFF2, TMEM106A, TMEM106B, TMEM108, TMEM114, TMEM116, TMEM123, TMEM140, TMEM145, TMEM150A, TMEM150B, TMEM154, TMEM158, TMEM161A, TMEM171, TMEM178A, TMEM179B, TMEM182, TMEM184A, TMEM204, TMEM213, TMEM217, TMEM219, TMEM225, TMEM231, TMEM245, TMEM25, TMEM255A, TMEM255B, TMEM26, TMEM62, TMEM67, TMEM87A, TMEM87B, TMEM8B, TMEM9, TMEM95
TMEM9B, TMIGD1, TMIGD2, TMX4, TNFSF11, TNFSF13B, TNFSF15, TNFSF18, TNFSF4, TNFSF8, TP53I13, TPRA1, TPSG1, TRABD2A, TRABD2B, TRAT1, TXNDC15, TYRP1, UBAC2, UMOD, UMODL1, UNC93A, UNC93B1, UPK2, USH2A, VCAM1, VNN1, VNN2, VSIG10, VSIR, VSTM4, VSTM5, ZAN, ZFYVE27, ZNRF4, ZP1, ZP2, ZP3, ZP4, ZPLD1